Reaction: Oxidized glutathione + Hydroquinone + HCl <-> 2 Reduced glutathione + Chlorohydroquinone (SABIO-RK)
Pathways: Aminobenzoate degradation; Chlorocyclohexane and chlorobenzene degradation; Metabolic pathways; Microbial metabolism in diverse environments
KEGG Reaction: R05267